Cell cycle arrest and apoptosis induced by BOS-102 in A549 cells
A Novel Bromophenol Derivative BOS-102 Induces Cell Cycle Arrest and Apoptosis in Human A549 Lung Cancer Cells via ROS-Mediated PI3K/Akt and the MAPK Signaling Pathway. Chuan-Long Guo, et al. Mar Drugs. 2018 Feb;16(2):43. PMC5852471, Figure 8

The proposed molecular mechanisms of cell cycle arrest and apoptosis induced by BOS-102 in A549 cells.

Possible Homo sapiens genes, matched automatically to the figure's text: CCND1, BAX, CDK4
